MNXR206413: reaction in the MetaNetX namespace

Reaction: alpha-D-ribose 1-phosphate (MNXM1103205) = alpha-D-Ribose 5-phosphate (MNXM1560737)
Mass and charge balanced.
Compounds:
- alpha-D-ribose 1-phosphate (MNXM1103205; chebi:57720), C5H9O8P, charge -2, SMILES O=P([O-])([O-])O[C@H]1O[C@H](CO)[C@@H](O)[C@H]1O
- alpha-D-Ribose 5-phosphate (MNXM1560737; vmhM:r5p), C5H9O8P, charge -2, SMILES O=P([O-])([O-])OC[C@@H]1O[C@@H](O)[C@@H](O)[C@H]1O

The same reaction in each source database:
- VMH PPM: alpha-D-Ribose 1-phosphate => alpha-D-Ribose 5-phosphate
